Pathway figure: Targets for intervention in the TGFB1 pathway (partial list) [, , ]
Paper: Targeting the TGF-β1 Pathway to Prevent Normal Tissue Injury After Cancer Therapy. Mitchell S. Anscher. Oncologist. 2010 Apr;15(4):350-359. PMC3227962, F5
Text mining of the figure suggests these Homo sapiens genes: SMAD7, RHO, PAK2, ROCK1, MTOR
Text mining of the figure suggests these Mus musculus genes: Smad7, ras, Smad2, Smad3, Rho, Rhoa, Smad4, Pak2, Rock1, Mtor

Caption: Potential targets for intervention in the TGF-β1 pathway (partial list) [, , ]. The inactive form of TGF-β1 can be activated through the action of several factors (green ovals), including ROS, proteases, integrins, and thrombospondin-1. The active form of TGF-β1 (yellow) can then signal through either Smad-dependent (light blue) or Smad-independent pathways (orange, pink, gray). Any point along these pathways might be targeted by potential inhibitors.Abbreviations: ERK, extracellular signal–related kinase; MAPK, mitogen-activated protein kinase; mTOR, mammalian target of rapamycin; PI3K, phosphatidylinositol 3′ kinase; ROS, reactive oxygen species; TGF, transforming growth factor.
